# JMY (junction mediating and regulatory protein, p53 cofactor)

Organism: Homo sapiens
Source: CollecTRI2
Regulator class: transcription cofactor
Content: signed links from curated resources and from text mining of abstracts (ExTRI2); counts in brackets are statements of an increase or a decrease

Activated targets (5):
- SRF (serum response factor): ExTRI2; PMID 30463620
- ACTR2 (actin related protein 2): ExTRI2 (2 up, 0 down); PMID 23272233, 26052154
- TP53 (tumor protein p53): ExTRI2 (6 up, 0 down); PMID 29857553, 25280461, 19287377, 25279558, 19897726, 21625218, 17170761
- CASP3 (caspase 3): ExTRI2; PMID 36920061
- BAX (BCL2 associated X, apoptosis regulator): ExTRI2 (4 up, 0 down); PMID 32363797, 10518217

Repressed targets (2):
- RHOD (ras homolog family member D): ExTRI2; PMID 33872315
- CDH5 (cadherin 5): ExTRI2; PMID 32363797

Targets with no sign in the literature, given a positive sign by the database's default rules (3):
- TP53I3 (tumor protein p53 inducible protein 3): ExTRI2; PMID 37142657
- XPC (XPC complex subunit, DNA damage recognition and repair factor): ExTRI2; PMID 37142657
- XRCC5 (X-ray repair cross complementing 5): ExTRI2; PMID 37142657
